NifB-with-L-cluster (cpd36275) in ModelSEED biochemistry

formula C7H15Fe8N2O2R4S11, charge 0; SMILES SC[C@H](N*)C(=O)**N[C@@H](CS[Fe]12S3[Fe]45S[Fe]67S8[Fe]9S6[Fe]6%10S[Fe]%11(S14)S2[Fe]31S[Fe]8(S96)[C]57%10%111)C(*)=O

Synonyms: a NifB protein with an L-cluster

MetaCyc NifB-with-L-cluster

Formed in:
- 2 S-Adenosyl-L-methionine + H+ + Reduced-ferredoxins + Sulfurated-Sulfur-Acceptors + NifB-with-K-cluster <=> S-Adenosyl-homocysteine + L-Methionine + 5'-Deoxyadenosine + Oxidized-ferredoxins + Unsulfurated-Sulfur-Acceptors + NifB-with-L-cluster (rxn45743)
- 2 S-Adenosyl-L-methionine + H+ + Oxidized-ferredoxins + Sulfurated-Sulfur-Acceptors + NifB-with-K-cluster <=> S-Adenosyl-homocysteine + L-Methionine + 5'-Deoxyadenosine + Reduced-ferredoxins + Unsulfurated-Sulfur-Acceptors + NifB-with-L-cluster (rxn57196)
Consumed in:
- NifB-with-L-cluster + NifEN <=> H+ + NifEN-L-clutser + NifB (rxn46909)